OR13C4 (olfactory receptor, family 13, subfamily C, member 4)
Signalling relations curated in SPIKE. Organism: Homo sapiens.

- Member of: Olfactory receptors-F13 (family)